Golgi to vacuole transport (GO:0006896) (ALP pathway) (partial)
Organism: Schizosaccharomyces pombe
Type: Gene Ontology causal activity model
Gene products: apl5, apl6, apm3, aps3, vsl1, vti1

Activities:
1. cargo adaptor activity, enabled by AP-3 adaptor complex (made of apl5, apl6, apm3, aps3) [curator inference: GO_REF:0000111]
   occurs in: Golgi membrane [GO_REF:0000111]
   part of: Golgi to vacuole transport [GO_REF:0000111]
   is constitutively upstream of step 2 (SNARE complex SNAP receptor activity)
2. SNAP receptor activity, enabled by SNARE complex (made of vsl1, vti1) [curator inference: GO_REF:0000111]
   occurs in: vacuolar membrane [PMID 25378562]
   part of: Golgi to vacuole transport [PMID 25378562]